Cd28: innate immunity interactions
Curated in InnateDB. Organism: Mus musculus.

Cd28 physically interacts with Pik3r1 (physical interaction). coimmunoprecipitation, T cell, lymph node, PMID 11526404